MNXR145597: Methionyl-tRNA synthetase

Reaction: diphosphate (MNXM11) + AMP (MNXM728294) + L-Methionyl-tRNA (Met) (MNXM741322) = ATP (MNXM3) + L-methionine (MNXM738804) + elongator tRNAMet (MNXM90882)
Not balanced or not checked.
Compounds:
- diphosphate (MNXM11; chebi:33019), HO7P2, charge -3, SMILES [H]OP(=O)([O-])OP(=O)([O-])[O-]
- AMP (MNXM728294; chebi:456215), C10H12N5O7P, charge -2, SMILES NC1=NC=NC2=C1N=CN2[C@@H]1O[C@H](COP(=O)([O-])[O-])[C@@H](O)[C@H]1O
- L-Methionyl-tRNA (Met) (MNXM741322; biggM:mettrna), C15H22N6O4S*, charge 1, SMILES [*]CC1OC(N2C=NC3=C2N=CN=C3N)C(OC(=O)C([NH3+])CCSC)C1O
- ATP (MNXM3; chebi:30616), C10H12N5O13P3, charge -4, SMILES NC1=NC=NC2=C1N=CN2[C@@H]1O[C@H](COP(=O)([O-])OP(=O)([O-])OP(=O)([O-])[O-])[C@@H](O)[C@H]1O
- L-methionine (MNXM738804; chebi:57844), C5H11NO2S, charge 0, SMILES CSCC[C@H]([NH3+])C(=O)[O-]
- elongator tRNAMet (MNXM90882; metacycM:Elongation-tRNAMet), C28H34N11O21P3*, charge -3, SMILES [*]OP(=O)([O-])OC[C@H]1O[C@@H](N2C=CC(N)=NC2=O)[C@H](O)[C@@H]1OP(=O)([O-])OC[C@H]1O[C@@H](N2C=CC(N)=NC2=O)[C@H](O)[C@@H]1OP(=O)([O-])OC[C@H]1O[C@@H](N2C=NC3=C(N)N=CN=C32)[C@H](O)[C@@H]1O
EC numbers: 6.1.1.10 (methionine--tRNA ligase)

The same reaction in each source database:
- BiGG METTRS (Methionyl-tRNA synthetase): AMP C10H12N5O7P + L-Methionyl-tRNA (Met) + Diphosphate = ATP C10H12N5O13P3 + L-Methionine + TRNA(Met)
- BiGG METTRS_1 (Methionyl tRNA synthetase): AMP C10H12N5O7P + H+ + L-Methionyl-tRNA (Met) + Diphosphate = ATP C10H12N5O13P3 + L-Methionine + TRNA(Met)
- BiGG METTRSm (Methionyl tRNA synthetase mitochondrial): AMP C10H12N5O7P + L-Methionyl-tRNA (Met) + Diphosphate = ATP C10H12N5O13P3 + L-Methionine + TRNA(Met)
